Metabolism of folate and pterines
Signed pathway graph from Reactome. Organism: Homo sapiens.
Genes (6): DHFR, FPGS, MTHFD1, SLC19A1, SLC25A32, SLC46A1

MTHFD1 dimer activates or gives rise to (+) H+; H2O; TPN; ADP
ATP activates or gives rise to (+) THF-polyglutamate; ADP; phosphate
L-Glutamate activates or gives rise to (+) THF-polyglutamate; ADP; phosphate
DHFR activates or gives rise to (+) THF; Dihydrofolate
Formate activates or gives rise to (+) phosphate; ADP
UniProt:Q05932-2 FPGS subunit 43 587 43-587 activates or gives rise to (+) THF-polyglutamate; phosphate
SLC19A1 activates or gives rise to (+) 5-Methyltetrahydrofolate
5-Methyltetrahydrofolate activates or gives rise to (+) ADP; phosphate
SLC25A32 activates or gives rise to (+) THF
UniProt:Q05932-1 FPGS subunit 43 587 43-587 activates or gives rise to (+) THF-polyglutamate
UniProt:Q96NT5 SLC46A1 subunit 1 459 1-459 activates or gives rise to (+) Folate
Folate activates or gives rise to (+) TPN; Dihydrofolate
serine hydroxymethyltransferase holoenzyme tetramer activates or gives rise to (+) L-Serine
H+ activates or gives rise to (+) THF; TPN; Dihydrofolate
TPNH activates or gives rise to (+) THF; TPN; Dihydrofolate
Dihydrofolate activates or gives rise to (+) TPN; THF
THF activates or gives rise to (+) ADP; phosphate; THF-polyglutamate
TPN activates or gives rise to (+) TPNH; H+
THF-polyglutamate activates or gives rise to (+) Gly; phosphate; ADP
Gly activates or gives rise to (+) THF-polyglutamate; L-Serine
L-Serine activates or gives rise to (+) Gly